Pathway: dUMP biosynthesis
Organism: Shewanella loihica (strain ATCC BAA-1088 / PV-4)

Class: Pyrimidine metabolism

Sub-pathway: dUMP from dCTP (dUTP route)
Step 1 of 2: dCTP deaminase, gene dcd (Shew_1576), UniProt A3QD95, EC 3.5.4.13
  dCTP + H2O + H(+) = dUTP + NH4(+) [RHEA:22680]
  Function: Catalyzes the deamination of dCTP to dUTP.
  Evidence for the pathway: by sequence model
Step 2 of 2: Deoxyuridine 5'-triphosphate nucleotidohydrolase, gene dut (Shew_3483), UniProt A3QIQ1, EC 3.6.1.23
  dUTP + H2O = dUMP + diphosphate + H(+) [RHEA:10248]
  Cofactors: Mg(2+)
  Evidence for the pathway: by sequence model
